Casini2022 - genome scale metabolic model (iMTD22IC) of Methanothermobacter thermautotrophicus Delta H (BioModels MODEL2211290001): Methanogenesis: Methanopterin
Organism: Methanothermobacter thermautotrophicus str. Delta H
22 reactions and 10 genes.

1. MptA: GTP cyclohydrolase, EC 3.5.4.39
   Guanosine 5'-triphosphate + water -> 7,8-Dihydroneopterin 2',3'-cyclic phosphate + formate + Diphosphate + 2 Intracellular proton, H+_c  (cytosol)
   Genes: ISG35_05690

2. MptB: Cyclic phosphodiesterase, EC 3.1.4.56
   7,8-Dihydroneopterin 2',3'-cyclic phosphate + water -> Dihydroneopterin phosphate, 7,8-Dihydroneopterin 3'-phosphate, dihydroneopterin 3'-monophosphate + Intracellular proton, H+_c  (cytosol)
   Genes: ISG35_07990

3. DHNP formation from dihydroneopterin 3'-monophosphate, EC 3.6.1.-
   Dihydroneopterin phosphate, 7,8-Dihydroneopterin 3'-phosphate, dihydroneopterin 3'-monophosphate + water <-> 7,8-Dihydroneopterin + Phosphate  (cytosol)

4. DHNP formation from dihydroneopterin 2'-monophosphate, EC 3.6.1.-
   7,8-Dihydroneopterin 2'-phosphate, dihydroneopterin 2'-monophosphate + water <-> 7,8-Dihydroneopterin + Phosphate  (cytosol)

5. MptD: dihydroneopterin aldolase, EC 4.1.2.25
   7,8-Dihydroneopterin <-> Glycolaldehyde, Hydroxyacetaldehyde + 6-Hydroxymethyl-7,8-dihydropterin  (cytosol)
   Genes: ISG35_04880

6. MptE: 6-hydroxmethyl-7,8-dihydropterin pyrophosphokinase, EC 2.7.6.3
   ATP + 6-Hydroxymethyl-7,8-dihydropterin -> AMP + 6-Hydroxymethyl-7,8-dihydropterin diphosphate + 2 Intracellular proton, H+_c  (cytosol)
   Genes: ISG35_07670

7. H4MPTS: methylated 7,8 dihydropteroate synthase (ref 356, compound 3' synthesis) (methylation step in M.t. DH), EC 2.5.1.105
   6-Hydroxymethyl-7,8-dihydropterin diphosphate + 4-(beta-D-Ribofuranosyl)aniline 5'-phosphate, RFAP + 2 S-Adenosyl-L-methionine, SAM <-> [1-(2-amino-7-methyl-4-oxo-7,8-dihydro-3H-pteridin-6-yl)]ethyl-4-(?-D-ribofuranosyl)aminobenzene 5'-phosphate, compound 3', N-[(7,8-Dihydropterin-6-yl)methyl]-4-(beta-D-ribofuranosyl)aniline 5'-phosphate (but methylated at 7 and 9) + Diphosphate + 2 S-Adenosyl-L-homocysteine, SAH + 2 Intracellular proton, H+_c  (cytosol)
   Genes: ISG35_05230

8. H4MPTS: compound 5' synthesis (methylation step in Marburgensis), EC 3.1.3.-
   7,8-dihydropterin-6-ylmethyl-1-(4-aminophenyl)-1-deoxy-D-ribitol 5'-phosphate + 2 S-Adenosyl-L-methionine, SAM + water <-> [1-(2-amino-7-methyl-4-oxo-7,8-dihydro-3H-pteridin-6-yl)]ethyl-(4-aminophenyl)-1-deoxy-D-ribitol, compound 5' + 2 S-Adenosyl-L-homocysteine, SAH + Phosphate + 2 Intracellular proton, H+_c  (cytosol)

9. H4MPTS: compound 9' synthesis, EC 2.4.2.-
   [1-(2-amino-7-methyl-4-oxo-7,8-dihydro-3H-pteridin-6-yl)]ethyl-(4-aminophenyl)-1-deoxy-D-ribitol, compound 5' + 5-Phospho-alpha-D-ribose 1-diphosphate <-> [1-(2-amino-7-methyl-4-oxo-7,8-dihydro-3H-pteridin-6-yl)]ethyl-(4-aminophenyl)-1-deoxy-5-[1-? -D- ribofuranosyl 5-phosphate]-D-ribitol, compound 9' + Diphosphate + Intracellular proton, H+_c  (cytosol)

10. H4MPTS: dhadrdpr synthesis
   [1-(2-amino-7-methyl-4-oxo-7,8-dihydro-3H-pteridin-6-yl)]ethyl-(4-aminophenyl)-1-deoxy-5-[1-? -D- ribofuranosyl 5-phosphate]-D-ribitol, compound 9' + ATP -> [1-(2-amino-7-methyl-4-oxo-7,8-dihydro-3H-pteridin-6-yl)]ethyl-(4-aminophenyl)-1-deoxy-5-[1-? -D- ribofuranosyl triphosphate]-D-ribitol + AMP + Intracellular proton, H+_c  (cytosol)

11. H4MPTS: H2MPT synthesis
   (S)-2-Hydroxyglutarate + [1-(2-amino-7-methyl-4-oxo-7,8-dihydro-3H-pteridin-6-yl)]ethyl-(4-aminophenyl)-1-deoxy-5-[1-? -D- ribofuranosyl triphosphate]-D-ribitol -> 7,8-dihydromethanopterin + Diphosphate  (cytosol)

12. DmrX: dihydromethanopterin reductase, EC 1.5.99.15
   reduced coenzyme F420 (8-hydroxy-5-deazaflavin) + 7,8-dihydromethanopterin <-> oxidized coenzyme F420 (8-hydroxy-5-deazaflavin) + 5,6,7,8-Tetrahydromethanopterin, tetrahydromethanopterin, THMPT + Intracellular proton, H+_c  (cytosol)
   Genes: ISG35_06580

13. H4MPTS: compound 4' synthesis (methylated)
   [1-(2-amino-7-methyl-4-oxo-7,8-dihydro-3H-pteridin-6-yl)]ethyl-4-(?-D-ribofuranosyl)aminobenzene 5'-phosphate, compound 3', N-[(7,8-Dihydropterin-6-yl)methyl]-4-(beta-D-ribofuranosyl)aniline 5'-phosphate (but methylated at 7 and 9) + reduced coenzyme F420 (8-hydroxy-5-deazaflavin) <-> [1-(2-amino-7-methyl-4-oxo-7,8-dihydro-3H-pteridin-6-yl)]ethyl-(4-aminophenyl)-1-deoxy-D-ribitol 5'-phosphate, compound 4' + oxidized coenzyme F420 (8-hydroxy-5-deazaflavin) + Intracellular proton, H+_c  (cytosol)

14. H4MPTS: compound 5' synthesis (methylated), EC 3.1.3.-
   [1-(2-amino-7-methyl-4-oxo-7,8-dihydro-3H-pteridin-6-yl)]ethyl-(4-aminophenyl)-1-deoxy-D-ribitol 5'-phosphate, compound 4' + water -> [1-(2-amino-7-methyl-4-oxo-7,8-dihydro-3H-pteridin-6-yl)]ethyl-(4-aminophenyl)-1-deoxy-D-ribitol, compound 5' + Phosphate  (cytosol)

15. H4MPTS: compound 4' synthesis (nonmethylated)
   reduced coenzyme F420 (8-hydroxy-5-deazaflavin) + N-[(7,8-Dihydropterin-6-yl)methyl]-4-(beta-D-ribofuranosyl)aniline 5'-phosphate <-> oxidized coenzyme F420 (8-hydroxy-5-deazaflavin) + 7,8-dihydropterin-6-ylmethyl-1-(4-aminophenyl)-1-deoxy-D-ribitol 5'-phosphate + Intracellular proton, H+_c  (cytosol)

16. SerA: (S)-alpha-hydroxyglutarate dehydrogenase, EC 1.1.1.399
   NAD+ + (S)-2-Hydroxyglutarate <-> 2-Oxoglutarate + Intracellular proton, H+_c + NADH  (cytosol)
   Genes: ISG35_04590

17. H4MPTS: 7,8 dihydropteroate synthase (ref 356, compound 3' synthesis) (non methylated Marburgensis), EC 2.5.1.105
   6-Hydroxymethyl-7,8-dihydropterin diphosphate + 4-(beta-D-Ribofuranosyl)aniline 5'-phosphate, RFAP -> Diphosphate + N-[(7,8-Dihydropterin-6-yl)methyl]-4-(beta-D-ribofuranosyl)aniline 5'-phosphate  (cytosol)

18. MptB: Cyclic phosphodiesterase, EC 3.1.4.56
   7,8-Dihydroneopterin 2',3'-cyclic phosphate + water -> 7,8-Dihydroneopterin 2'-phosphate, dihydroneopterin 2'-monophosphate + Intracellular proton, H+_c  (cytosol)
   Genes: ISG35_07990

19. RFAP: Ribofuranosylaminobenzene 5-P-synthase, EC 2.4.2.54
   5-Phospho-alpha-D-ribose 1-diphosphate + 4-Aminobenzoate, AB, 4-aminobenzoic acid -> 4-(beta-D-Ribofuranosyl)aniline 5'-phosphate, RFAP + carbon dioxide + Diphosphate  (cytosol)
   Genes: ISG35_03895

20. PurB: Adenylosuccinate lyase, EC 4.3.2.-
   beta-RFSA-P <-> Fumarate, Fumaric acid + 4-(beta-D-Ribofuranosyl)aniline 5'-phosphate, RFAP  (cytosol)
   Genes: ISG35_07350

21. Beta-ribofuranosylaminobenzene 5'-phosphate synthase, EC 2.4.2.54
   5-Phospho-alpha-D-ribose 1-diphosphate + 4-Hydroxybenzoate, HB, 4-hydroxybenzoic acid, pABA <-> 4-(?-D-ribofuranosyl)hydroxybenzene 5'-phosphate, beta RAH-P + carbon dioxide + Diphosphate  (cytosol)
   Genes: ISG35_03895

22. 4-(?-D-ribofuranosyl)hydroxybenzene 5'-phosphate--L-aspartate ligase, (sum), EC 6.3.1.-
   4-(?-D-ribofuranosyl)hydroxybenzene 5'-phosphate, beta RAH-P + ATP + L-Aspartate -> beta-RFSA-P + ADP + Phosphate + 2 Intracellular proton, H+_c  (cytosol)
   Genes: ISG35_03920

Genes: ISG35_05690, ISG35_07990, ISG35_04880, ISG35_07670, ISG35_03895, ISG35_03920, ISG35_07350, ISG35_05230, ISG35_04590, ISG35_06580